# Cardiolipin synthase (CRD1, YDL142C, UniProt Q07560); also called CLS (part 4 of 13)

Organism: Saccharomyces cerevisiae S288C

## Metabolites
CL(10:0/16:1(11Z)/16:1(11Z)/22:0); CL(10:0/16:1(11Z)/16:1(11Z)/22:1(11Z)); CL(10:0/16:1(11Z)/16:1(11Z)/22:1(9Z)); CL(10:0/16:1(11Z)/16:1(11Z)/24:0); CL(10:0/16:1(11Z)/16:1(11Z)/24:1(11Z)); CL(10:0/16:1(11Z)/16:1(11Z)/24:1(9Z)); CL(10:0/16:1(11Z)/16:1(11Z)/26:0); CL(10:0/16:1(11Z)/16:1(11Z)/26:1(11Z)); CL(10:0/16:1(11Z)/16:1(11Z)/26:1(9Z)); CL(10:0/16:1(11Z)/16:1(11Z)/28:0); CL(10:0/16:1(11Z)/16:1(11Z)/28:1(11Z)); CL(10:0/16:1(11Z)/16:1(11Z)/28:1(9Z)); CL(10:0/16:1(11Z)/16:1(11Z)/30:0); CL(10:0/16:1(11Z)/16:1(9Z)/18:0); CL(10:0/16:1(11Z)/16:1(9Z)/18:1(11Z)); CL(10:0/16:1(11Z)/16:1(9Z)/18:1(9Z)); CL(10:0/16:1(11Z)/16:1(9Z)/20:0); CL(10:0/16:1(11Z)/16:1(9Z)/20:1(11Z)); CL(10:0/16:1(11Z)/16:1(9Z)/20:1(13Z)); CL(10:0/16:1(11Z)/16:1(9Z)/22:0); CL(10:0/16:1(11Z)/16:1(9Z)/22:1(11Z)); CL(10:0/16:1(11Z)/16:1(9Z)/22:1(9Z)); CL(10:0/16:1(11Z)/16:1(9Z)/24:0); CL(10:0/16:1(11Z)/16:1(9Z)/24:1(11Z)); CL(10:0/16:1(11Z)/16:1(9Z)/24:1(9Z)); CL(10:0/16:1(11Z)/16:1(9Z)/26:0); CL(10:0/16:1(11Z)/16:1(9Z)/26:1(11Z)); CL(10:0/16:1(11Z)/16:1(9Z)/26:1(9Z)); CL(10:0/16:1(11Z)/16:1(9Z)/28:0); CL(10:0/16:1(11Z)/16:1(9Z)/28:1(11Z)); CL(10:0/16:1(11Z)/16:1(9Z)/28:1(9Z)); CL(10:0/16:1(11Z)/16:1(9Z)/30:0); CL(10:0/16:1(11Z)/18:0/18:0); CL(10:0/16:1(11Z)/18:0/18:1(11Z)); CL(10:0/16:1(11Z)/18:0/18:1(9Z)); CL(10:0/16:1(11Z)/18:0/20:0); CL(10:0/16:1(11Z)/18:0/20:1(11Z)); CL(10:0/16:1(11Z)/18:0/20:1(13Z)); CL(10:0/16:1(11Z)/18:0/22:0); CL(10:0/16:1(11Z)/18:0/22:1(11Z)); CL(10:0/16:1(11Z)/18:0/22:1(9Z)); CL(10:0/16:1(11Z)/18:0/24:0); CL(10:0/16:1(11Z)/18:0/24:1(11Z)); CL(10:0/16:1(11Z)/18:0/24:1(9Z)); CL(10:0/16:1(11Z)/18:0/26:0); CL(10:0/16:1(11Z)/18:0/26:1(11Z)); CL(10:0/16:1(11Z)/18:0/26:1(9Z)); CL(10:0/16:1(11Z)/18:0/28:0); CL(10:0/16:1(11Z)/18:0/28:1(11Z)); CL(10:0/16:1(11Z)/18:0/28:1(9Z)); CL(10:0/16:1(11Z)/18:1(11Z)/18:1(11Z)); CL(10:0/16:1(11Z)/18:1(11Z)/18:1(9Z)); CL(10:0/16:1(11Z)/18:1(11Z)/20:0); CL(10:0/16:1(11Z)/18:1(11Z)/20:1(11Z)); CL(10:0/16:1(11Z)/18:1(11Z)/20:1(13Z)); CL(10:0/16:1(11Z)/18:1(11Z)/22:0); CL(10:0/16:1(11Z)/18:1(11Z)/22:1(11Z)); CL(10:0/16:1(11Z)/18:1(11Z)/22:1(9Z)); CL(10:0/16:1(11Z)/18:1(11Z)/24:0); CL(10:0/16:1(11Z)/18:1(11Z)/24:1(11Z)); CL(10:0/16:1(11Z)/18:1(11Z)/24:1(9Z)); CL(10:0/16:1(11Z)/18:1(11Z)/26:0); CL(10:0/16:1(11Z)/18:1(11Z)/26:1(11Z)); CL(10:0/16:1(11Z)/18:1(11Z)/26:1(9Z)); CL(10:0/16:1(11Z)/18:1(11Z)/28:0); CL(10:0/16:1(11Z)/18:1(11Z)/28:1(11Z)); CL(10:0/16:1(11Z)/18:1(11Z)/28:1(9Z)); CL(10:0/16:1(11Z)/18:1(9Z)/18:1(11Z)); CL(10:0/16:1(11Z)/18:1(9Z)/18:1(9Z)); CL(10:0/16:1(11Z)/18:1(9Z)/20:0); CL(10:0/16:1(11Z)/18:1(9Z)/20:1(11Z)); CL(10:0/16:1(11Z)/18:1(9Z)/20:1(13Z)); CL(10:0/16:1(11Z)/18:1(9Z)/22:0); CL(10:0/16:1(11Z)/18:1(9Z)/22:1(11Z)); CL(10:0/16:1(11Z)/18:1(9Z)/22:1(9Z)); CL(10:0/16:1(11Z)/18:1(9Z)/24:0); CL(10:0/16:1(11Z)/18:1(9Z)/24:1(11Z)); CL(10:0/16:1(11Z)/18:1(9Z)/24:1(9Z)); CL(10:0/16:1(11Z)/18:1(9Z)/26:0); CL(10:0/16:1(11Z)/18:1(9Z)/26:1(11Z)); CL(10:0/16:1(11Z)/18:1(9Z)/26:1(9Z)); CL(10:0/16:1(11Z)/18:1(9Z)/28:0); CL(10:0/16:1(11Z)/18:1(9Z)/28:1(11Z)); CL(10:0/16:1(11Z)/18:1(9Z)/28:1(9Z)); CL(10:0/16:1(11Z)/20:0/20:0); CL(10:0/16:1(11Z)/20:0/20:1(11Z)); CL(10:0/16:1(11Z)/20:0/20:1(13Z)); CL(10:0/16:1(11Z)/20:0/22:0); CL(10:0/16:1(11Z)/20:0/22:1(11Z)); CL(10:0/16:1(11Z)/20:0/22:1(9Z)); CL(10:0/16:1(11Z)/20:0/24:0); CL(10:0/16:1(11Z)/20:0/24:1(11Z)); CL(10:0/16:1(11Z)/20:0/24:1(9Z)); CL(10:0/16:1(11Z)/20:0/26:0); CL(10:0/16:1(11Z)/20:0/26:1(11Z)); CL(10:0/16:1(11Z)/20:0/26:1(9Z)); CL(10:0/16:1(11Z)/20:1(11Z)/20:1(11Z)); CL(10:0/16:1(11Z)/20:1(11Z)/20:1(13Z)); CL(10:0/16:1(11Z)/20:1(11Z)/22:0); CL(10:0/16:1(11Z)/20:1(11Z)/22:1(11Z)); CL(10:0/16:1(11Z)/20:1(11Z)/22:1(9Z)); CL(10:0/16:1(11Z)/20:1(11Z)/24:0); CL(10:0/16:1(11Z)/20:1(11Z)/24:1(11Z)); CL(10:0/16:1(11Z)/20:1(11Z)/24:1(9Z)); CL(10:0/16:1(11Z)/20:1(11Z)/26:0); CL(10:0/16:1(11Z)/20:1(11Z)/26:1(11Z)); CL(10:0/16:1(11Z)/20:1(11Z)/26:1(9Z)); CL(10:0/16:1(11Z)/20:1(13Z)/20:1(11Z)); CL(10:0/16:1(11Z)/20:1(13Z)/20:1(13Z)); CL(10:0/16:1(11Z)/20:1(13Z)/22:0); CL(10:0/16:1(11Z)/20:1(13Z)/22:1(11Z)); CL(10:0/16:1(11Z)/20:1(13Z)/22:1(9Z)); CL(10:0/16:1(11Z)/20:1(13Z)/24:0); CL(10:0/16:1(11Z)/20:1(13Z)/24:1(11Z)); CL(10:0/16:1(11Z)/20:1(13Z)/24:1(9Z)); CL(10:0/16:1(11Z)/20:1(13Z)/26:0); CL(10:0/16:1(11Z)/20:1(13Z)/26:1(11Z)); CL(10:0/16:1(11Z)/20:1(13Z)/26:1(9Z)); CL(10:0/16:1(11Z)/22:0/22:0); CL(10:0/16:1(11Z)/22:0/22:1(11Z)); CL(10:0/16:1(11Z)/22:0/22:1(9Z)); CL(10:0/16:1(11Z)/22:0/24:0); CL(10:0/16:1(11Z)/22:0/24:1(11Z)); CL(10:0/16:1(11Z)/22:0/24:1(9Z)); CL(10:0/16:1(11Z)/22:1(11Z)/22:1(11Z)); CL(10:0/16:1(11Z)/22:1(11Z)/22:1(9Z)); CL(10:0/16:1(11Z)/22:1(11Z)/24:0); CL(10:0/16:1(11Z)/22:1(11Z)/24:1(11Z)); CL(10:0/16:1(11Z)/22:1(11Z)/24:1(9Z)); CL(10:0/16:1(11Z)/22:1(9Z)/22:1(11Z)); CL(10:0/16:1(11Z)/22:1(9Z)/22:1(9Z)); CL(10:0/16:1(11Z)/22:1(9Z)/24:0); CL(10:0/16:1(11Z)/22:1(9Z)/24:1(11Z)); CL(10:0/16:1(11Z)/22:1(9Z)/24:1(9Z)); CL(10:0/16:1(11Z)/23:1(11Z)/23:1(11Z)); CL(10:0/16:1(11Z)/23:1(11Z)/23:1(9Z)); CL(10:0/16:1(11Z)/23:1(9Z)/23:1(11Z)); CL(10:0/16:1(11Z)/23:1(9Z)/23:1(9Z)); CL(10:0/16:1(9Z)/16:1(11Z)/18:0); CL(10:0/16:1(9Z)/16:1(11Z)/18:1(11Z)); CL(10:0/16:1(9Z)/16:1(11Z)/18:1(9Z)); CL(10:0/16:1(9Z)/16:1(11Z)/20:0); CL(10:0/16:1(9Z)/16:1(11Z)/20:1(11Z)); CL(10:0/16:1(9Z)/16:1(11Z)/20:1(13Z)); CL(10:0/16:1(9Z)/16:1(11Z)/22:0); CL(10:0/16:1(9Z)/16:1(11Z)/22:1(11Z)); CL(10:0/16:1(9Z)/16:1(11Z)/22:1(9Z)); CL(10:0/16:1(9Z)/16:1(11Z)/24:0); CL(10:0/16:1(9Z)/16:1(11Z)/24:1(11Z)); CL(10:0/16:1(9Z)/16:1(11Z)/24:1(9Z)); CL(10:0/16:1(9Z)/16:1(11Z)/26:0); CL(10:0/16:1(9Z)/16:1(11Z)/26:1(11Z)); CL(10:0/16:1(9Z)/16:1(11Z)/26:1(9Z)); CL(10:0/16:1(9Z)/16:1(11Z)/28:0); CL(10:0/16:1(9Z)/16:1(11Z)/28:1(11Z)); CL(10:0/16:1(9Z)/16:1(11Z)/28:1(9Z)); CL(10:0/16:1(9Z)/16:1(11Z)/30:0); CL(10:0/16:1(9Z)/16:1(9Z)/18:0); CL(10:0/16:1(9Z)/16:1(9Z)/18:1(11Z)); CL(10:0/16:1(9Z)/16:1(9Z)/18:1(9Z)); CL(10:0/16:1(9Z)/16:1(9Z)/20:0); CL(10:0/16:1(9Z)/16:1(9Z)/20:1(11Z)); CL(10:0/16:1(9Z)/16:1(9Z)/20:1(13Z)); CL(10:0/16:1(9Z)/16:1(9Z)/22:0); CL(10:0/16:1(9Z)/16:1(9Z)/22:1(11Z)); CL(10:0/16:1(9Z)/16:1(9Z)/22:1(9Z)); CL(10:0/16:1(9Z)/16:1(9Z)/24:0); CL(10:0/16:1(9Z)/16:1(9Z)/24:1(11Z)); CL(10:0/16:1(9Z)/16:1(9Z)/24:1(9Z)); CL(10:0/16:1(9Z)/16:1(9Z)/26:0); CL(10:0/16:1(9Z)/16:1(9Z)/26:1(11Z)); CL(10:0/16:1(9Z)/16:1(9Z)/26:1(9Z)); CL(10:0/16:1(9Z)/16:1(9Z)/28:0); CL(10:0/16:1(9Z)/16:1(9Z)/28:1(11Z)); CL(10:0/16:1(9Z)/16:1(9Z)/28:1(9Z)); CL(10:0/16:1(9Z)/16:1(9Z)/30:0); CL(10:0/16:1(9Z)/18:0/18:0); CL(10:0/16:1(9Z)/18:0/18:1(11Z)); CL(10:0/16:1(9Z)/18:0/18:1(9Z)); CL(10:0/16:1(9Z)/18:0/20:0); CL(10:0/16:1(9Z)/18:0/20:1(11Z)); CL(10:0/16:1(9Z)/18:0/20:1(13Z)); CL(10:0/16:1(9Z)/18:0/22:0); CL(10:0/16:1(9Z)/18:0/22:1(11Z)); CL(10:0/16:1(9Z)/18:0/22:1(9Z)); CL(10:0/16:1(9Z)/18:0/24:0); CL(10:0/16:1(9Z)/18:0/24:1(11Z)); CL(10:0/16:1(9Z)/18:0/24:1(9Z)); CL(10:0/16:1(9Z)/18:0/26:0); CL(10:0/16:1(9Z)/18:0/26:1(11Z)); CL(10:0/16:1(9Z)/18:0/26:1(9Z)); CL(10:0/16:1(9Z)/18:0/28:0); CL(10:0/16:1(9Z)/18:0/28:1(11Z)); CL(10:0/16:1(9Z)/18:0/28:1(9Z)); CL(10:0/16:1(9Z)/18:1(11Z)/18:1(11Z)); CL(10:0/16:1(9Z)/18:1(11Z)/18:1(9Z)); CL(10:0/16:1(9Z)/18:1(11Z)/20:0); CL(10:0/16:1(9Z)/18:1(11Z)/20:1(11Z)); CL(10:0/16:1(9Z)/18:1(11Z)/20:1(13Z)); CL(10:0/16:1(9Z)/18:1(11Z)/22:0); CL(10:0/16:1(9Z)/18:1(11Z)/22:1(11Z)); CL(10:0/16:1(9Z)/18:1(11Z)/22:1(9Z)); CL(10:0/16:1(9Z)/18:1(11Z)/24:0); CL(10:0/16:1(9Z)/18:1(11Z)/24:1(11Z)); CL(10:0/16:1(9Z)/18:1(11Z)/24:1(9Z)); CL(10:0/16:1(9Z)/18:1(11Z)/26:0); CL(10:0/16:1(9Z)/18:1(11Z)/26:1(11Z)); CL(10:0/16:1(9Z)/18:1(11Z)/26:1(9Z)); CL(10:0/16:1(9Z)/18:1(11Z)/28:0); CL(10:0/16:1(9Z)/18:1(11Z)/28:1(11Z)); CL(10:0/16:1(9Z)/18:1(11Z)/28:1(9Z)); CL(10:0/16:1(9Z)/18:1(9Z)/18:1(11Z)); CL(10:0/16:1(9Z)/18:1(9Z)/18:1(9Z)); CL(10:0/16:1(9Z)/18:1(9Z)/20:0); CL(10:0/16:1(9Z)/18:1(9Z)/20:1(11Z)); CL(10:0/16:1(9Z)/18:1(9Z)/20:1(13Z)); CL(10:0/16:1(9Z)/18:1(9Z)/22:0); CL(10:0/16:1(9Z)/18:1(9Z)/22:1(11Z)); CL(10:0/16:1(9Z)/18:1(9Z)/22:1(9Z)); CL(10:0/16:1(9Z)/18:1(9Z)/24:0); CL(10:0/16:1(9Z)/18:1(9Z)/24:1(11Z)); CL(10:0/16:1(9Z)/18:1(9Z)/24:1(9Z)); CL(10:0/16:1(9Z)/18:1(9Z)/26:0); CL(10:0/16:1(9Z)/18:1(9Z)/26:1(11Z)); CL(10:0/16:1(9Z)/18:1(9Z)/26:1(9Z)); CL(10:0/16:1(9Z)/18:1(9Z)/28:0); CL(10:0/16:1(9Z)/18:1(9Z)/28:1(11Z)); CL(10:0/16:1(9Z)/18:1(9Z)/28:1(9Z)); CL(10:0/16:1(9Z)/20:0/20:0); CL(10:0/16:1(9Z)/20:0/20:1(11Z)); CL(10:0/16:1(9Z)/20:0/20:1(13Z)); CL(10:0/16:1(9Z)/20:0/22:0); CL(10:0/16:1(9Z)/20:0/22:1(11Z)); CL(10:0/16:1(9Z)/20:0/22:1(9Z)); CL(10:0/16:1(9Z)/20:0/24:0); CL(10:0/16:1(9Z)/20:0/24:1(11Z)); CL(10:0/16:1(9Z)/20:0/24:1(9Z)); CL(10:0/16:1(9Z)/20:0/26:0); CL(10:0/16:1(9Z)/20:0/26:1(11Z)); CL(10:0/16:1(9Z)/20:0/26:1(9Z)); CL(10:0/16:1(9Z)/20:1(11Z)/20:1(11Z)); CL(10:0/16:1(9Z)/20:1(11Z)/20:1(13Z)); CL(10:0/16:1(9Z)/20:1(11Z)/22:0); CL(10:0/16:1(9Z)/20:1(11Z)/22:1(11Z)); CL(10:0/16:1(9Z)/20:1(11Z)/22:1(9Z)); CL(10:0/16:1(9Z)/20:1(11Z)/24:0); CL(10:0/16:1(9Z)/20:1(11Z)/24:1(11Z)); CL(10:0/16:1(9Z)/20:1(11Z)/24:1(9Z)); CL(10:0/16:1(9Z)/20:1(11Z)/26:0); CL(10:0/16:1(9Z)/20:1(11Z)/26:1(11Z)); CL(10:0/16:1(9Z)/20:1(11Z)/26:1(9Z)); CL(10:0/16:1(9Z)/20:1(13Z)/20:1(11Z)); CL(10:0/16:1(9Z)/20:1(13Z)/20:1(13Z)); CL(10:0/16:1(9Z)/20:1(13Z)/22:0); CL(10:0/16:1(9Z)/20:1(13Z)/22:1(11Z)); CL(10:0/16:1(9Z)/20:1(13Z)/22:1(9Z)); CL(10:0/16:1(9Z)/20:1(13Z)/24:0); CL(10:0/16:1(9Z)/20:1(13Z)/24:1(11Z)); CL(10:0/16:1(9Z)/20:1(13Z)/24:1(9Z)); CL(10:0/16:1(9Z)/20:1(13Z)/26:0); CL(10:0/16:1(9Z)/20:1(13Z)/26:1(11Z)); CL(10:0/16:1(9Z)/20:1(13Z)/26:1(9Z)); CL(10:0/16:1(9Z)/22:0/22:0); CL(10:0/16:1(9Z)/22:0/22:1(11Z)); CL(10:0/16:1(9Z)/22:0/22:1(9Z)); CL(10:0/16:1(9Z)/22:0/24:0); CL(10:0/16:1(9Z)/22:0/24:1(11Z)); CL(10:0/16:1(9Z)/22:0/24:1(9Z)); CL(10:0/16:1(9Z)/22:1(11Z)/22:1(11Z)); CL(10:0/16:1(9Z)/22:1(11Z)/22:1(9Z)); CL(10:0/16:1(9Z)/22:1(11Z)/24:0); CL(10:0/16:1(9Z)/22:1(11Z)/24:1(11Z)); CL(10:0/16:1(9Z)/22:1(11Z)/24:1(9Z)); CL(10:0/16:1(9Z)/22:1(9Z)/22:1(11Z)); CL(10:0/16:1(9Z)/22:1(9Z)/22:1(9Z)); CL(10:0/16:1(9Z)/22:1(9Z)/24:0); CL(10:0/16:1(9Z)/22:1(9Z)/24:1(11Z)); CL(10:0/16:1(9Z)/22:1(9Z)/24:1(9Z)); CL(10:0/16:1(9Z)/23:1(11Z)/23:1(11Z)); CL(10:0/16:1(9Z)/23:1(11Z)/23:1(9Z)); CL(10:0/16:1(9Z)/23:1(9Z)/23:1(11Z)); CL(10:0/16:1(9Z)/23:1(9Z)/23:1(9Z)); CL(10:0/18:0/18:0/18:0); CL(10:0/18:0/18:0/18:1(11Z)); CL(10:0/18:0/18:0/18:1(9Z)); CL(10:0/18:0/18:0/20:0); CL(10:0/18:0/18:0/20:1(11Z)); CL(10:0/18:0/18:0/20:1(13Z)); CL(10:0/18:0/18:0/22:0); CL(10:0/18:0/18:0/22:1(11Z)); CL(10:0/18:0/18:0/22:1(9Z)); CL(10:0/18:0/18:0/24:0); CL(10:0/18:0/18:0/24:1(11Z)); CL(10:0/18:0/18:0/24:1(9Z)); CL(10:0/18:0/18:0/26:0); CL(10:0/18:0/18:0/26:1(11Z)); CL(10:0/18:0/18:0/26:1(9Z)); CL(10:0/18:0/18:1(11Z)/18:1(11Z)); CL(10:0/18:0/18:1(11Z)/18:1(9Z)); CL(10:0/18:0/18:1(11Z)/20:0); CL(10:0/18:0/18:1(11Z)/20:1(11Z)); CL(10:0/18:0/18:1(11Z)/20:1(13Z)); CL(10:0/18:0/18:1(11Z)/22:0); CL(10:0/18:0/18:1(11Z)/22:1(11Z)); CL(10:0/18:0/18:1(11Z)/22:1(9Z)); CL(10:0/18:0/18:1(11Z)/24:0); CL(10:0/18:0/18:1(11Z)/24:1(11Z)); CL(10:0/18:0/18:1(11Z)/24:1(9Z)); CL(10:0/18:0/18:1(11Z)/26:0); CL(10:0/18:0/18:1(11Z)/26:1(11Z)); CL(10:0/18:0/18:1(11Z)/26:1(9Z)); CL(10:0/18:0/18:1(9Z)/18:1(11Z)); CL(10:0/18:0/18:1(9Z)/18:1(9Z)); CL(10:0/18:0/18:1(9Z)/20:0); CL(10:0/18:0/18:1(9Z)/20:1(11Z)); CL(10:0/18:0/18:1(9Z)/20:1(13Z)); CL(10:0/18:0/18:1(9Z)/22:0); CL(10:0/18:0/18:1(9Z)/22:1(11Z)); CL(10:0/18:0/18:1(9Z)/22:1(9Z)); CL(10:0/18:0/18:1(9Z)/24:0); CL(10:0/18:0/18:1(9Z)/24:1(11Z)); CL(10:0/18:0/18:1(9Z)/24:1(9Z)); CL(10:0/18:0/18:1(9Z)/26:0); CL(10:0/18:0/18:1(9Z)/26:1(11Z)); CL(10:0/18:0/18:1(9Z)/26:1(9Z)); CL(10:0/18:0/20:0/20:0); CL(10:0/18:0/20:0/20:1(11Z)); CL(10:0/18:0/20:0/20:1(13Z)); CL(10:0/18:0/20:0/22:0); CL(10:0/18:0/20:0/22:1(11Z)); CL(10:0/18:0/20:0/22:1(9Z)); CL(10:0/18:0/20:0/24:0); CL(10:0/18:0/20:0/24:1(11Z)); CL(10:0/18:0/20:0/24:1(9Z)); CL(10:0/18:0/20:1(11Z)/20:1(11Z)); CL(10:0/18:0/20:1(11Z)/20:1(13Z)); CL(10:0/18:0/20:1(11Z)/22:0); CL(10:0/18:0/20:1(11Z)/22:1(11Z)); CL(10:0/18:0/20:1(11Z)/22:1(9Z)); CL(10:0/18:0/20:1(11Z)/24:0); CL(10:0/18:0/20:1(11Z)/24:1(11Z)); CL(10:0/18:0/20:1(11Z)/24:1(9Z)); CL(10:0/18:0/20:1(13Z)/20:1(11Z)); CL(10:0/18:0/20:1(13Z)/20:1(13Z)); CL(10:0/18:0/20:1(13Z)/22:0); CL(10:0/18:0/20:1(13Z)/22:1(11Z)); CL(10:0/18:0/20:1(13Z)/22:1(9Z)); CL(10:0/18:0/20:1(13Z)/24:0); CL(10:0/18:0/20:1(13Z)/24:1(11Z)); CL(10:0/18:0/20:1(13Z)/24:1(9Z)); CL(10:0/18:0/22:0/22:0); CL(10:0/18:0/22:0/22:1(11Z)); CL(10:0/18:0/22:0/22:1(9Z)); CL(10:0/18:0/22:1(11Z)/22:1(11Z)); CL(10:0/18:0/22:1(11Z)/22:1(9Z)); CL(10:0/18:0/22:1(9Z)/22:1(11Z)); CL(10:0/18:0/22:1(9Z)/22:1(9Z)); CL(10:0/18:1(11Z)/18:1(11Z)/18:1(11Z)); CL(10:0/18:1(11Z)/18:1(11Z)/18:1(9Z)); CL(10:0/18:1(11Z)/18:1(11Z)/20:0); CL(10:0/18:1(11Z)/18:1(11Z)/20:1(11Z)); CL(10:0/18:1(11Z)/18:1(11Z)/20:1(13Z)); CL(10:0/18:1(11Z)/18:1(11Z)/22:0); CL(10:0/18:1(11Z)/18:1(11Z)/22:1(11Z)); CL(10:0/18:1(11Z)/18:1(11Z)/22:1(9Z)); CL(10:0/18:1(11Z)/18:1(11Z)/24:0); CL(10:0/18:1(11Z)/18:1(11Z)/24:1(11Z)); CL(10:0/18:1(11Z)/18:1(11Z)/24:1(9Z)); CL(10:0/18:1(11Z)/18:1(11Z)/26:0); CL(10:0/18:1(11Z)/18:1(11Z)/26:1(11Z)); CL(10:0/18:1(11Z)/18:1(11Z)/26:1(9Z)); CL(10:0/18:1(11Z)/18:1(9Z)/18:1(11Z)); CL(10:0/18:1(11Z)/18:1(9Z)/18:1(9Z)); CL(10:0/18:1(11Z)/18:1(9Z)/20:0); CL(10:0/18:1(11Z)/18:1(9Z)/20:1(11Z)); CL(10:0/18:1(11Z)/18:1(9Z)/20:1(13Z)); CL(10:0/18:1(11Z)/18:1(9Z)/22:0); CL(10:0/18:1(11Z)/18:1(9Z)/22:1(11Z)); CL(10:0/18:1(11Z)/18:1(9Z)/22:1(9Z)); CL(10:0/18:1(11Z)/18:1(9Z)/24:0); CL(10:0/18:1(11Z)/18:1(9Z)/24:1(11Z)); CL(10:0/18:1(11Z)/18:1(9Z)/24:1(9Z)); CL(10:0/18:1(11Z)/18:1(9Z)/26:0); CL(10:0/18:1(11Z)/18:1(9Z)/26:1(11Z)); CL(10:0/18:1(11Z)/18:1(9Z)/26:1(9Z)); CL(10:0/18:1(11Z)/20:0/20:0); CL(10:0/18:1(11Z)/20:0/20:1(11Z)); CL(10:0/18:1(11Z)/20:0/20:1(13Z)); CL(10:0/18:1(11Z)/20:0/22:0); CL(10:0/18:1(11Z)/20:0/22:1(11Z)); CL(10:0/18:1(11Z)/20:0/22:1(9Z)); CL(10:0/18:1(11Z)/20:0/24:0); CL(10:0/18:1(11Z)/20:0/24:1(11Z)); CL(10:0/18:1(11Z)/20:0/24:1(9Z)); CL(10:0/18:1(11Z)/20:1(11Z)/20:1(11Z)); CL(10:0/18:1(11Z)/20:1(11Z)/20:1(13Z)); CL(10:0/18:1(11Z)/20:1(11Z)/22:0); CL(10:0/18:1(11Z)/20:1(11Z)/22:1(11Z)); CL(10:0/18:1(11Z)/20:1(11Z)/22:1(9Z)); CL(10:0/18:1(11Z)/20:1(11Z)/24:0); CL(10:0/18:1(11Z)/20:1(11Z)/24:1(11Z)); CL(10:0/18:1(11Z)/20:1(11Z)/24:1(9Z)); CL(10:0/18:1(11Z)/20:1(13Z)/20:1(11Z)); CL(10:0/18:1(11Z)/20:1(13Z)/20:1(13Z)); CL(10:0/18:1(11Z)/20:1(13Z)/22:0); CL(10:0/18:1(11Z)/20:1(13Z)/22:1(11Z)); CL(10:0/18:1(11Z)/20:1(13Z)/22:1(9Z)); CL(10:0/18:1(11Z)/20:1(13Z)/24:0); CL(10:0/18:1(11Z)/20:1(13Z)/24:1(11Z)); CL(10:0/18:1(11Z)/20:1(13Z)/24:1(9Z)); CL(10:0/18:1(11Z)/22:0/22:0); CL(10:0/18:1(11Z)/22:0/22:1(11Z)); CL(10:0/18:1(11Z)/22:0/22:1(9Z)); CL(10:0/18:1(11Z)/22:1(11Z)/22:1(11Z)); CL(10:0/18:1(11Z)/22:1(11Z)/22:1(9Z)); CL(10:0/18:1(11Z)/22:1(9Z)/22:1(11Z)); CL(10:0/18:1(11Z)/22:1(9Z)/22:1(9Z)); CL(10:0/18:1(9Z)/18:1(11Z)/18:1(11Z)); CL(10:0/18:1(9Z)/18:1(11Z)/18:1(9Z)); CL(10:0/18:1(9Z)/18:1(11Z)/20:0); CL(10:0/18:1(9Z)/18:1(11Z)/20:1(11Z)); CL(10:0/18:1(9Z)/18:1(11Z)/20:1(13Z)); CL(10:0/18:1(9Z)/18:1(11Z)/22:0); CL(10:0/18:1(9Z)/18:1(11Z)/22:1(11Z)); CL(10:0/18:1(9Z)/18:1(11Z)/22:1(9Z)); CL(10:0/18:1(9Z)/18:1(11Z)/24:0); CL(10:0/18:1(9Z)/18:1(11Z)/24:1(11Z)); CL(10:0/18:1(9Z)/18:1(11Z)/24:1(9Z)); CL(10:0/18:1(9Z)/18:1(11Z)/26:0); CL(10:0/18:1(9Z)/18:1(11Z)/26:1(11Z)); CL(10:0/18:1(9Z)/18:1(11Z)/26:1(9Z)); CL(10:0/18:1(9Z)/18:1(9Z)/18:1(11Z)); CL(10:0/18:1(9Z)/18:1(9Z)/18:1(9Z)); CL(10:0/18:1(9Z)/18:1(9Z)/20:0); CL(10:0/18:1(9Z)/18:1(9Z)/20:1(11Z)); CL(10:0/18:1(9Z)/18:1(9Z)/20:1(13Z)); CL(10:0/18:1(9Z)/18:1(9Z)/22:0); CL(10:0/18:1(9Z)/18:1(9Z)/22:1(11Z)); CL(10:0/18:1(9Z)/18:1(9Z)/22:1(9Z)); CL(10:0/18:1(9Z)/18:1(9Z)/24:0); CL(10:0/18:1(9Z)/18:1(9Z)/24:1(11Z)); CL(10:0/18:1(9Z)/18:1(9Z)/24:1(9Z)); CL(10:0/18:1(9Z)/18:1(9Z)/26:0); CL(10:0/18:1(9Z)/18:1(9Z)/26:1(11Z)); CL(10:0/18:1(9Z)/18:1(9Z)/26:1(9Z)); CL(10:0/18:1(9Z)/20:0/20:0); CL(10:0/18:1(9Z)/20:0/20:1(11Z)); CL(10:0/18:1(9Z)/20:0/20:1(13Z)); CL(10:0/18:1(9Z)/20:0/22:0); CL(10:0/18:1(9Z)/20:0/22:1(11Z)); CL(10:0/18:1(9Z)/20:0/22:1(9Z)); CL(10:0/18:1(9Z)/20:0/24:0); CL(10:0/18:1(9Z)/20:0/24:1(11Z)); CL(10:0/18:1(9Z)/20:0/24:1(9Z)); CL(10:0/18:1(9Z)/20:1(11Z)/20:1(11Z)); CL(10:0/18:1(9Z)/20:1(11Z)/20:1(13Z)); CL(10:0/18:1(9Z)/20:1(11Z)/22:0); CL(10:0/18:1(9Z)/20:1(11Z)/22:1(11Z)); CL(10:0/18:1(9Z)/20:1(11Z)/22:1(9Z)); CL(10:0/18:1(9Z)/20:1(11Z)/24:0); CL(10:0/18:1(9Z)/20:1(11Z)/24:1(11Z)); CL(10:0/18:1(9Z)/20:1(11Z)/24:1(9Z)); CL(10:0/18:1(9Z)/20:1(13Z)/20:1(11Z)); CL(10:0/18:1(9Z)/20:1(13Z)/20:1(13Z)); CL(10:0/18:1(9Z)/20:1(13Z)/22:0); CL(10:0/18:1(9Z)/20:1(13Z)/22:1(11Z)); CL(10:0/18:1(9Z)/20:1(13Z)/22:1(9Z)); CL(10:0/18:1(9Z)/20:1(13Z)/24:0); CL(10:0/18:1(9Z)/20:1(13Z)/24:1(11Z)); CL(10:0/18:1(9Z)/20:1(13Z)/24:1(9Z)); CL(10:0/18:1(9Z)/22:0/22:0); CL(10:0/18:1(9Z)/22:0/22:1(11Z)); CL(10:0/18:1(9Z)/22:0/22:1(9Z)); CL(10:0/18:1(9Z)/22:1(11Z)/22:1(11Z)); CL(10:0/18:1(9Z)/22:1(11Z)/22:1(9Z)); CL(10:0/18:1(9Z)/22:1(9Z)/22:1(11Z)); CL(10:0/18:1(9Z)/22:1(9Z)/22:1(9Z)); CL(10:0/20:0/10:0/20:0); CL(10:0/20:0/20:0/20:0); CL(10:0/20:0/20:0/20:1(11Z)); CL(10:0/20:0/20:0/20:1(13Z)); CL(10:0/20:0/20:0/22:0); CL(10:0/20:0/20:0/22:1(11Z)); CL(10:0/20:0/20:0/22:1(9Z)); CL(10:0/20:0/20:1(11Z)/20:1(11Z)); CL(10:0/20:0/20:1(11Z)/20:1(13Z)); CL(10:0/20:0/20:1(11Z)/22:0); CL(10:0/20:0/20:1(11Z)/22:1(11Z)); CL(10:0/20:0/20:1(11Z)/22:1(9Z)); CL(10:0/20:0/20:1(13Z)/20:1(11Z)); CL(10:0/20:0/20:1(13Z)/20:1(13Z)); CL(10:0/20:0/20:1(13Z)/22:0); CL(10:0/20:0/20:1(13Z)/22:1(11Z)); CL(10:0/20:0/20:1(13Z)/22:1(9Z)); CL(10:0/20:1(11Z)/10:0/20:1(11Z)); CL(10:0/20:1(11Z)/10:0/20:1(13Z)); CL(10:0/20:1(11Z)/20:1(11Z)/20:1(11Z)); CL(10:0/20:1(11Z)/20:1(11Z)/20:1(13Z)); CL(10:0/20:1(11Z)/20:1(11Z)/22:0); CL(10:0/20:1(11Z)/20:1(11Z)/22:1(11Z)); CL(10:0/20:1(11Z)/20:1(11Z)/22:1(9Z)); CL(10:0/20:1(11Z)/20:1(13Z)/20:1(11Z)); CL(10:0/20:1(11Z)/20:1(13Z)/20:1(13Z)); CL(10:0/20:1(11Z)/20:1(13Z)/22:0); CL(10:0/20:1(11Z)/20:1(13Z)/22:1(11Z)); CL(10:0/20:1(11Z)/20:1(13Z)/22:1(9Z)); CL(10:0/20:1(13Z)/10:0/20:1(11Z)); CL(10:0/20:1(13Z)/10:0/20:1(13Z)); CL(10:0/20:1(13Z)/20:1(11Z)/20:1(11Z)); CL(10:0/20:1(13Z)/20:1(11Z)/20:1(13Z)); CL(10:0/20:1(13Z)/20:1(11Z)/22:0); CL(10:0/20:1(13Z)/20:1(11Z)/22:1(11Z)); CL(10:0/20:1(13Z)/20:1(11Z)/22:1(9Z)); CL(10:0/20:1(13Z)/20:1(13Z)/20:1(11Z)); CL(10:0/20:1(13Z)/20:1(13Z)/20:1(13Z)); CL(10:0/20:1(13Z)/20:1(13Z)/22:0); CL(10:0/20:1(13Z)/20:1(13Z)/22:1(11Z)); CL(10:0/20:1(13Z)/20:1(13Z)/22:1(9Z)); CL(10:0/22:0/10:0/22:0); CL(10:0/22:1(11Z)/10:0/22:1(11Z)); CL(10:0/22:1(11Z)/10:0/22:1(9Z)); CL(10:0/22:1(9Z)/10:0/22:1(11Z)); CL(10:0/22:1(9Z)/10:0/22:1(9Z)); CL(10:0/23:1(11Z)/10:0/23:1(11Z)); CL(10:0/23:1(11Z)/10:0/23:1(9Z)); CL(10:0/23:1(9Z)/10:0/23:1(11Z)); CL(10:0/23:1(9Z)/10:0/23:1(9Z)); CL(10:0/24:0/10:0/24:0); CL(10:0/24:1(11Z)/10:0/24:1(11Z)); CL(10:0/24:1(11Z)/10:0/24:1(9Z)); CL(10:0/24:1(9Z)/10:0/24:1(11Z)); CL(10:0/24:1(9Z)/10:0/24:1(9Z)); CL(10:0/25:0/10:0/25:0); CL(10:0/25:1(11Z)/10:0/25:1(11Z)); CL(10:0/25:1(11Z)/10:0/25:1(9Z)); CL(10:0/25:1(9Z)/10:0/25:1(11Z)); CL(10:0/25:1(9Z)/10:0/25:1(9Z)); CL(10:0/26:0/10:0/26:0); CL(10:0/26:1(11Z)/10:0/26:1(11Z)); CL(10:0/26:1(11Z)/10:0/26:1(9Z)); CL(10:0/26:1(9Z)/10:0/26:1(11Z)); CL(10:0/26:1(9Z)/10:0/26:1(9Z)); CL(12:0/12:0/12:0/22:0); CL(12:0/12:0/12:0/24:0); CL(12:0/12:0/12:0/24:1(11Z)); CL(12:0/12:0/12:0/24:1(9Z)); CL(12:0/12:0/12:0/26:0); CL(12:0/12:0/12:0/26:1(11Z)); CL(12:0/12:0/12:0/26:1(9Z)); CL(12:0/12:0/12:0/28:0); CL(12:0/12:0/12:0/28:1(11Z)); CL(12:0/12:0/12:0/28:1(9Z)); CL(12:0/12:0/12:0/30:0); CL(12:0/12:0/14:0/20:0); CL(12:0/12:0/14:0/22:0); CL(12:0/12:0/14:0/22:1(11Z)); CL(12:0/12:0/14:0/22:1(9Z)); CL(12:0/12:0/14:0/24:0); CL(12:0/12:0/14:0/24:1(11Z)); CL(12:0/12:0/14:0/24:1(9Z)); CL(12:0/12:0/14:0/26:0); CL(12:0/12:0/14:0/26:1(11Z)); CL(12:0/12:0/14:0/26:1(9Z)); CL(12:0/12:0/14:0/28:0); CL(12:0/12:0/14:0/28:1(11Z)); CL(12:0/12:0/14:0/28:1(9Z)); CL(12:0/12:0/14:0/30:0); CL(12:0/12:0/14:1(11Z)/22:0); CL(12:0/12:0/14:1(11Z)/22:1(11Z)); CL(12:0/12:0/14:1(11Z)/22:1(9Z)); CL(12:0/12:0/14:1(11Z)/24:0); CL(12:0/12:0/14:1(11Z)/24:1(11Z)); CL(12:0/12:0/14:1(11Z)/24:1(9Z)); CL(12:0/12:0/14:1(11Z)/26:0); CL(12:0/12:0/14:1(11Z)/26:1(11Z)); CL(12:0/12:0/14:1(11Z)/26:1(9Z)); CL(12:0/12:0/14:1(11Z)/28:0); CL(12:0/12:0/14:1(11Z)/28:1(11Z)); CL(12:0/12:0/14:1(11Z)/28:1(9Z)); CL(12:0/12:0/14:1(11Z)/30:0); CL(12:0/12:0/14:1(9Z)/22:0); CL(12:0/12:0/14:1(9Z)/22:1(11Z)); CL(12:0/12:0/14:1(9Z)/22:1(9Z)); CL(12:0/12:0/14:1(9Z)/24:0); CL(12:0/12:0/14:1(9Z)/24:1(11Z)); CL(12:0/12:0/14:1(9Z)/24:1(9Z)); CL(12:0/12:0/14:1(9Z)/26:0); CL(12:0/12:0/14:1(9Z)/26:1(11Z)); CL(12:0/12:0/14:1(9Z)/26:1(9Z)); CL(12:0/12:0/14:1(9Z)/28:0); CL(12:0/12:0/14:1(9Z)/28:1(11Z)); CL(12:0/12:0/14:1(9Z)/28:1(9Z)); CL(12:0/12:0/14:1(9Z)/30:0); CL(12:0/12:0/15:0/23:1(11Z)); CL(12:0/12:0/15:0/23:1(9Z)); CL(12:0/12:0/15:0/25:0); CL(12:0/12:0/15:0/25:1(11Z)); CL(12:0/12:0/15:0/25:1(9Z)); CL(12:0/12:0/15:0/27:0); CL(12:0/12:0/15:0/27:1(11Z)); CL(12:0/12:0/15:0/27:1(9Z)); CL(12:0/12:0/15:0/29:0); CL(12:0/12:0/15:1(11Z)/23:1(11Z)); CL(12:0/12:0/15:1(11Z)/23:1(9Z)); CL(12:0/12:0/15:1(11Z)/25:0); CL(12:0/12:0/15:1(11Z)/25:1(11Z)); CL(12:0/12:0/15:1(11Z)/25:1(9Z)); CL(12:0/12:0/15:1(11Z)/27:0); CL(12:0/12:0/15:1(11Z)/27:1(11Z)); CL(12:0/12:0/15:1(11Z)/27:1(9Z)); CL(12:0/12:0/15:1(11Z)/29:0); CL(12:0/12:0/15:1(9Z)/23:1(11Z)); CL(12:0/12:0/15:1(9Z)/23:1(9Z)); CL(12:0/12:0/15:1(9Z)/25:0); CL(12:0/12:0/15:1(9Z)/25:1(11Z)); CL(12:0/12:0/15:1(9Z)/25:1(9Z)); CL(12:0/12:0/15:1(9Z)/27:0); CL(12:0/12:0/15:1(9Z)/27:1(11Z)); CL(12:0/12:0/15:1(9Z)/27:1(9Z)); CL(12:0/12:0/15:1(9Z)/29:0); CL(12:0/12:0/16:0/18:0); CL(12:0/12:0/16:0/20:0); CL(12:0/12:0/16:0/20:1(11Z)); CL(12:0/12:0/16:0/20:1(13Z)); CL(12:0/12:0/16:0/22:0); CL(12:0/12:0/16:0/22:1(11Z)); CL(12:0/12:0/16:0/22:1(9Z)); CL(12:0/12:0/16:0/24:0); CL(12:0/12:0/16:0/24:1(11Z)); CL(12:0/12:0/16:0/24:1(9Z)); CL(12:0/12:0/16:0/26:0); CL(12:0/12:0/16:0/26:1(11Z)); CL(12:0/12:0/16:0/26:1(9Z)); CL(12:0/12:0/16:0/28:0); CL(12:0/12:0/16:0/28:1(11Z)); CL(12:0/12:0/16:0/28:1(9Z)); CL(12:0/12:0/16:0/30:0); CL(12:0/12:0/16:1(11Z)/20:0); CL(12:0/12:0/16:1(11Z)/20:1(11Z)); CL(12:0/12:0/16:1(11Z)/20:1(13Z)); CL(12:0/12:0/16:1(11Z)/22:0); CL(12:0/12:0/16:1(11Z)/22:1(11Z)); CL(12:0/12:0/16:1(11Z)/22:1(9Z)); CL(12:0/12:0/16:1(11Z)/24:0); CL(12:0/12:0/16:1(11Z)/24:1(11Z)); CL(12:0/12:0/16:1(11Z)/24:1(9Z)); CL(12:0/12:0/16:1(11Z)/26:0); CL(12:0/12:0/16:1(11Z)/26:1(11Z)); CL(12:0/12:0/16:1(11Z)/26:1(9Z)); CL(12:0/12:0/16:1(11Z)/28:0); CL(12:0/12:0/16:1(11Z)/28:1(11Z)); CL(12:0/12:0/16:1(11Z)/28:1(9Z)); CL(12:0/12:0/16:1(11Z)/30:0); CL(12:0/12:0/16:1(9Z)/20:0); CL(12:0/12:0/16:1(9Z)/20:1(11Z)); CL(12:0/12:0/16:1(9Z)/20:1(13Z)); CL(12:0/12:0/16:1(9Z)/22:0); CL(12:0/12:0/16:1(9Z)/22:1(11Z)); CL(12:0/12:0/16:1(9Z)/22:1(9Z)); CL(12:0/12:0/16:1(9Z)/24:0); CL(12:0/12:0/16:1(9Z)/24:1(11Z)); CL(12:0/12:0/16:1(9Z)/24:1(9Z)); CL(12:0/12:0/16:1(9Z)/26:0); CL(12:0/12:0/16:1(9Z)/26:1(11Z)); CL(12:0/12:0/16:1(9Z)/26:1(9Z)); CL(12:0/12:0/16:1(9Z)/28:0); CL(12:0/12:0/16:1(9Z)/28:1(11Z)); CL(12:0/12:0/16:1(9Z)/28:1(9Z)); CL(12:0/12:0/16:1(9Z)/30:0); CL(12:0/12:0/18:0/18:1(11Z)); CL(12:0/12:0/18:0/18:1(9Z)); CL(12:0/12:0/18:0/20:0); CL(12:0/12:0/18:0/20:1(11Z)); CL(12:0/12:0/18:0/20:1(13Z)); CL(12:0/12:0/18:0/22:0); CL(12:0/12:0/18:0/22:1(11Z)); CL(12:0/12:0/18:0/22:1(9Z)); CL(12:0/12:0/18:0/24:0); CL(12:0/12:0/18:0/24:1(11Z)); CL(12:0/12:0/18:0/24:1(9Z))